PET (PIWI-EXD1-Tdrd12) complex
Mus musculus, CORUM

Synonyms: Exd1-PiwiL2-Tdrd12 complex; Exd1-Mili-Tdrd12 complex
Functions: piRNA biosynthetic process; RNA binding
Cell line: mouse testes
Purification: anti tag coimmunoprecipitation; affinity chromatography technologies
Reference: PMID 26669262

Subunits (3):
- Exd1 (exonuclease 3'-5' domain containing 1): piRNA biogenesis protein EXD1
- Piwil2 (piwi-like RNA-mediated gene silencing 2): Piwi-like protein 2
- Tdrd12 (tudor domain containing 12): Putative ATP-dependent RNA helicase TDRD12
